Organism: Homo sapiens

Regulation collected from pathway and interaction resources:
1. Signalling regulators without a cited paper, each activates [this gene product]: GATA1, IFNG, STAT3 [Wang]
2. CDX2 (Homeobox protein CDX-2) induces transcription of [this gene product] [ExTRI, NTNU.Curated; PMID 10611160, 10677375]
3. POU2F1 (POU domain, class 2, transcription factor 1) induces transcription of [this gene product] [ExTRI, NTNU.Curated; PMID 16301215, 21327791]
4. FOXP3 (Forkhead box protein P3) regulates transcription of [this gene product] [HTRIdb; PMID 20554955]
5. Binding partners, no direction known: NEU1 [BioGRID, HINT, HPRD, SPIKE; PMID 3102233, 16314420, 3922758, 16189514]

Intercellular roles and location: ecm, extracellular, intracellular
NetPath pathways: Tumor necrosis factor (TNF) alpha

Target: GLB1
Identifier: P16278
Protein name: Beta-galactosidase